MetaCyc pathway: 4-toluenesulfonate degradation I

4 reactions in ModelSEED biochemistry, ordered through shared intermediates.

1. rxn03593 | R05281 | NADH + O2 + H+ + Tosylate => H2O + NAD + 4-Sulfobenzyl alcohol | EC 1.14.13.-, 1.14.99.-
2. rxn03583 | 4-(hydroxymethyl)benzenesulfonate:NAD+ oxidoreductase | NAD + 4-Sulfobenzyl alcohol <=> NADH + H+ + 4-Sulfobenzaldehyde | EC 1.1.1.257; dG'0 6.9 +/- 0.3 kcal/mol (eQuilibrator)
3. rxn03584 | 4-formylbenzenesulfonate:NAD+ oxidoreductase | H2O + NAD + 4-Sulfobenzaldehyde => NADH + 2 H+ + 4-Sulfobenzoate | EC 1.2.1.62; dG'0 -8.9 +/- 0.4 kcal/mol (eQuilibrator)
4. rxn01197 | 4-sulfobenzoate,NADH:oxygen oxidoreductase (3,4-hydroxylating, sulfite-forming) | NADH + O2 + H+ + 4-Sulfobenzoate => NAD + Sulfite + Protocatechuate | EC 1.14.12.8

Classes: 4-Toluenesulfonate Degradation; Sulfoaromatic Compound Degradation; Aromatic Compound Degradation; Degradation/Utilization/Assimilation